Organism: Mycobacterium leprae (strain Br4923)

Sub-pathway: (S)-malate from isocitrate
Step 2 of 2: Malate synthase G, gene glcB (MLBr02069), UniProt B8ZSN3, EC 2.3.3.9
  glyoxylate + acetyl-CoA + H2O = (S)-malate + CoA + H(+) [RHEA:18181]
  Cofactors: Mg(2+)
  Location: Cytoplasm
  Function: Involved in the glycolate utilization. Catalyzes the condensation and subsequent hydrolysis of acetyl-coenzyme A (acetyl-CoA) and glyoxylate to form malate and CoA.
  Evidence for the pathway: by sequence model

Pathway: glyoxylate cycle (carbohydrate metabolism) in Mycobacterium leprae (strain Br4923).
